UBIQUINONE SYNTHESIS in Cricetulus griseus
Subsystem of iCHOv1, a genome-scale metabolic model of Cricetulus griseus. It holds 14 reactions and 4 genes.

1. 3  4 hydroxyphenyl  lactate formation (34HPLFM), EC 1.1.1.237, 1.1.1.222
   3-(4-Hydroxyphenyl)pyruvate + H+ + NADH => 3 4 Hydroxyphenyl lactate + NAD+  (mitochondria)

2. 4 hydroxycinnamate formation (T4HCINNMFM), EC 4.2.1.-
   3 4 Hydroxyphenyl lactate => Trans 4 Hydroxycinnamate + H2O  (mitochondria)

3. P coumaroyl CoA formation (COUCOAFm), EC 6.2.1.12
   Trans 4 Hydroxycinnamate + ATP + CoA => AMP + P coumaroyl CoA C30H38N7O18P3S1 + Diphosphate  (mitochondria)

4. 4 hydroxybenzoyl CoA formation (4HBZCOAFm)
   CoA + P coumaroyl CoA C30H38N7O18P3S1 + H2O + NAD+ => 4 hydroxybenoyl CoA + Acetyl-CoA + H+ + NADH  (mitochondria)

5. 4 hydroxybenzoate formation (4HBZFm), EC 3.1.2.23
   4 hydroxybenoyl CoA + H2O => 4-Hydroxybenzoate + CoA + H+  (mitochondria)

6. Hydroxybenzoate Decaprenyltransferase (HBZOPT10m), EC 2.5.1.39
   4-Hydroxybenzoate + All trans Decaprenyl diphosphate => 3-Decaprenyl-4-hydroxybenzoate + Diphosphate  (mitochondria)
   Genes: Coq2

7. Hydroxylation of 3-Decaprenyl-4-hydroxybenzoate (NADH) (3DPHBH1)
   3-Decaprenyl-4-hydroxybenzoate + H+ + NADH + O2 => 3-Decaprenyl-4,5-dihdydroxybenzoate + H2O + NAD+  (mitochondria)

8. Dihydroxydecaprenylbenzoate methyltransferase (DHDPBMTm)
   3-Decaprenyl-4,5-dihdydroxybenzoate + S-Adenosyl-L-methionine => 3-Decaprenyl-4-hydroxy-5-methoxybenzoate + S-Adenosyl-L-homocysteine + H+  (mitochondria)
   Genes: Coq3

9. 3-Decaprenyl-4-hydroxy-5-methoxybenzoate  decarboxylation (DPHMBDCm), EC 4.1.1
   3-Decaprenyl-4-hydroxy-5-methoxybenzoate + H+ => 2-Decaprenyl-6-methoxyphenol + CO2  (mitochondria)

10. Ubiquinone biosynthesis monooxgenase COQ6 (COQ6m)
   2-Decaprenyl-6-methoxyphenol + O2 => 2-Decaprenyl-6-methoxy-1,4-benzoquinone + H2O  (mitochondria)
   Genes: Coq6

11. Ubiquinone biosynthesis methyltransferase COQ5 (COQ5m)
   2-Decaprenyl-6-methoxy-1,4-benzoquinone + S-Adenosyl-L-methionine => 2-Decaprenyl-3-methyl-6-methoxy-1,4-benzoquinone + S-Adenosyl-L-homocysteine + H+  (mitochondria)

12. Ubiquinone biosynthesis COQ7 (COQ7m)
   2-Decaprenyl-3-methyl-6-methoxy-1,4-benzoquinone + H+ + NADPH + O2 => 2-Decaprenyl-3-methyl-5-hydroxy-6-methoxy-1,4-benzoquinone + H2O + NADP+  (mitochondria)
   Genes: Coq7

13. Methyltransferase COQ3 (COQ3m)
   2-Decaprenyl-3-methyl-5-hydroxy-6-methoxy-1,4-benzoquinone + S-Adenosyl-L-methionine => S-Adenosyl-L-homocysteine + H+ + Ubiquinone-10  (mitochondria)
   Genes: Coq3

14. Hydroxylation of 3-Decaprenyl-4-hydroxybenzoate (NADPH) (3DPHBH2)
   3-Decaprenyl-4-hydroxybenzoate + H+ + NADPH + O2 => 3-Decaprenyl-4,5-dihdydroxybenzoate + H2O + NADP+  (mitochondria)